Reaction: NADH + 2 H(+) + 2-methoxybenzoate = 2-methoxybenzaldehyde + NAD(+) + H2O
Mass and charge balanced.
Compounds:
- NADH (MNXM10; chebi:57945), C21H27N7O14P2, charge -2, SMILES NC(=O)C1=CN([C@@H]2O[C@H](COP(=O)([O-])OP(=O)([O-])OC[C@H]3O[C@@H](N4C=NC5=C4N=CN=C5N)[C@H](O)[C@@H]3O)[C@@H](O)[C@H]2O)C=CC1
- H(+) (MNXM1; mnx:PROTON), H, charge 1, SMILES [H+]
- 2-methoxybenzoate (MNXM65180; chebi:59128), C8H7O3, charge -1, SMILES COC1=CC=CC=C1C(=O)[O-]
- 2-methoxybenzaldehyde (MNXM14284; chebi:172139), C8H8O2, charge 0, SMILES COC1=C(C=O)C=CC=C1
- NAD(+) (MNXM8; chebi:57540), C21H26N7O14P2, charge -1, SMILES NC(=O)C1=CC=C[N+]([C@@H]2O[C@H](COP(=O)([O-])OP(=O)([O-])OC[C@H]3O[C@@H](N4C=NC5=C4N=CN=C5N)[C@H](O)[C@@H]3O)[C@@H](O)[C@H]2O)=C1
- H2O (WATER; mnx:WATER), H2O, charge 0, SMILES [H]O[H]

The same reaction in each source database:
- SABIO-RK: NAD+ + H2O + 2-Methoxybenzaldehyde = NADH + H+ + o-Methoxybenzoate

Names: aldehyde dehydrogenase (NAD(+))
EC numbers: 1.2.1.3 (aldehyde dehydrogenase (NAD(+)))
Source identifiers: SABIO-RK 6947
MetaNetX MNXR133071
